PRMT5 (protein arginine methyltransferase 5)
Signalling relations curated in SPIKE. Organism: Homo sapiens.

Downstream: PRMT5 inhibits (-) H4 by methylation, acting on H4C15 [Zhao 2009, PMID 19234465]
Downstream: PRMT5 inhibits (-) H2A by methylation, acting on H2AZ1 [Eckert 2008, PMID 18992153]
Downstream: PRMT5 activates (+) H3 by methylation, acting on H3C7 [Wu 2010, PMID 20084102]
Interacts with: MYO3A; COPRS [PMID 18404153]; CAPN1 (IP) [PMID 12358155]; YWHAQ [PMID 15324660]; MBP (IP) [PMID 16713569]; OLA1 (Y2H) [PMID 16169070, 17145710]; SUPT5H [PMID 15670829]; PHYHIP (IP) [PMID 16169070]; H2AC8 [PMID 15670829]; H3C2 [PMID 15670829]; GRB2 (Y2H) [PMID 17145710]; H4C15 [PMID 15670829]; YWHAZ [PMID 15324660]; YWHAB [PMID 15324660]; CTDP1 (IP) [PMID 15670829]